Study on the Potential Molecular Mechanism of Xihuang Pill in the Treatment of Pancreatic Cancer Based on Network Pharmacology and Bioinformatics
Study on the Potential Molecular Mechanism of Xihuang Pill in the Treatment of Pancreatic Cancer Based on Network Pharmacology and Bioinformatics. Jing Wang, et al. Evid Based Complement Alternat Med. 2022;2022:4651432. PMC9017490, F6

MAPK signal pathway diagram.
